Choline Degradation (MetaCyc pathway class)

ModelSEED biochemistry holds 7 reactions in this class.

Broader classes: Amine and Polyamine Degradation; Degradation/Utilization/Assimilation

Pathways whose reactions all fall in this class (6):
- choline degradation I (2 reactions)
- choline degradation II (2 reactions)
- choline degradation III (1 reactions)
- choline degradation IV (4 reactions)
- choline-O-sulfate degradation (3 reactions)
- glycine betaine biosynthesis I (Gram-negative bacteria) (2 reactions)